Scn11a mouse PMID:31534133
Organism: Mus musculus
Type: Gene Ontology causal activity model

Activities:
1. activity of Scn11a [mutant phenotype: PMID 31534133]
   part of: detection of temperature stimulus involved in sensory perception of pain [PMID 31534133]
2. activity of Scn11a [mutant phenotype: PMID 31534133]
   part of: detection of mechanical stimulus involved in sensory perception of pain [PMID 31534133]
3. activity of Scn11a [mutant phenotype: PMID 31534133]
   part of: chronic inflammatory response [PMID 31534133]
4. activity of Scn11a [mutant phenotype: PMID 31534133]
   part of: acute inflammatory response [PMID 31534133]

Gene products: Scn11a